Branched chain fatty acid (cpd12803) in ModelSEED biochemistry

KEGG C05996

Formed in:
- Isobutyryl-CoA <=> Branched chain fatty acid (rxn06211)
- 2-Methylbutyryl-CoA <=> Branched chain fatty acid (rxn06336)
- Isovaleryl-CoA <=> Branched chain fatty acid (rxn06587)
- (S)-2-Methylbutanoyl-CoA <=> Branched chain fatty acid (rxn39384)